Pathway figure: Metabolome and Transcriptome Integration Reveals Insights Into Flavor Formation of ‘Crimson’ Watermelon Flesh During Fruit Development
Paper: Metabolome and Transcriptome Integration Reveals Insights Into Flavor Formation of ‘Crimson’ Watermelon Flesh During Fruit Development. Chengsheng Gong, et al. Front Plant Sci. 2021;12:629361. PMC8153042, F4

Caption: The expression profile of important regulatory genes and the accumulation patterns of sugars in the glycolytic pathway during four important developmental periods. In the color scale, each cube metabolized the average of three replicates in the same period. The metabolite data were standardized by the logarithm of 10, and the gene was the logarithm of 2; red or orange represents a higher relative content, but blue or green represents a lower relative content, from left to right represents the average relative content of metabolites at 10, 18, 26, and 34 DAP, respectively. The red triangle represents that the enriched genes in class 4 and class 5 are in the K-means clustering analysis, showing a tendency of up-regulation.
